Peptidyl-diphthamide biosynthesis in Penaeus vannamei (Whiteleg shrimp) (Litopenaeus vannamei)

Class: Protein modification

Member: 2-(3-amino-3-carboxypropyl)histidine synthase subunit 1, UniProt Q3T7C9, EC 2.5.1.108
  L-histidyl-[translation elongation factor 2] + S-adenosyl-L-methionine = 2-[(3S)-amino-3-carboxypropyl]-L-histidyl-[translation elongation factor 2] + S-methyl-5'-thioadenosine + H(+) [RHEA:36783]
  Cofactors: [4Fe-4S] cluster
